# Interleukin-6 sIL6R-mIL6ST receptor-ligand trans-signalling complex
Organism: Homo sapiens
Complex Portal accession: CPX-8967
Also called: IL-6 pro-inflammatory signalling complex; IL-6-CD126-CD130 receptor complex; IL-6-sIL-6RA-gp130 complex; CDF-CD126-CD130 complex; BSF-2-sgp80-gp130 complex; IL-6-sgp80-gp130 complex; IL-6 trans-signalling complex; IL-6-receptor complex
Assembly: Heterohexamer

Symmetrical 2:2:2 complex formed on the binding of interleukin-6 (IL6) to the IL6 specific alpha receptor (IL6R) and the signal transducing component, IL6ST (glycoprotein 130, gp130). IL6 binds to IL6R with low affinity but the IL6:IL6R dimer binds to IL6ST with high affinity resulting in trimer formation. A hexameric complex is formed upon the interaction between IL6 of one trimer and the D1 domain on site-3 of IL6ST of the other trimer. IL6R exists in soluble (sIL6R) and membrane bound (mIL6R) forms, and complex formation results in the induction of either a pro-inflammatory trans-signalling pathway (CPX-8967, this complex), or a classical anti-inflammatory signalling cascade (CPX-623) leading to protective and regenerative outcomes, respectively. Ligand-receptor assembly results in the formation of the complete complex, inducing the transphosphorylation of IL6ST-associated JAK1/2 and TYK2 molecules as well as phosphorylation of the cytoplasmic tails of the IL6ST receptor. Phosphorylated STAT3 dissociates from the receptors, dimerize and translocate into the nucleus where they induce the transcription of IL6 target genes. IL6-induced trans- and classical signalling is indifferent in canonical intracellular JAK-STAT pathway, but trans-signalling is considered to be the more potent of the two. The ratio of mIL6R to IL6ST on a cell's surface decides how trans- and classical signalling are sensed by a cell. IL6 is a pleiotropic cytokine involved in regulating inflammatory responses as well as co-ordinating developmental, metabolic and neuronal processes. Plays an essential role in B-cell differentiation and modulation of acute-phase responses. Involved in lymphocyte and monocyte differentiation. Acts on B-cells, T-cells, hepatocytes, hematopoietic progenitor cells and cells of the CNS. Acts to increase the breakdown of fats and improve insulin resistance in its role as a myokine. Trans-signalling is considered the primary mechanism through which IL6 signalling promotes tumourigenesis in multiple cancers. Dysregulation of the IL6 signalling pathway and in particular JAK1/STAT3 activity is associated with diseases such as Rheumatoid arthritis (RA), inflammatory bowel disease (IBD), type 2 diabetes and various cancers. The IL6/JAK/STAT3 signalling pathway is aberrantly overactive in patients with chronic inflammatory conditions and in those with haematopoietic malignancies or solid tumours, and targeting components of the IL6/JAK/STAT3 pathway has been shown to inhibit growth of tumour cells and relieve immunosuppression in the tumour microenvironment.

Properties: IL6 is composed of four-helical bundles linked by loops formed by a disulphide bond and an additional mini-helix. The four helices are arranged in an up-up-down-down fashion such that helices A and B run in the same direction and are linked by a long loop while C and D run in the opposite direction and are linked by a short loop. IL6 contains three binding sites, with site-1 responsible for IL6R binding, site-2 for the first IL6ST molecule and site-3, the second IL6ST molecule. Catalytic activity takes place at five tyrosine residues (Y759, Y767, Y814, Y905, and Y915) on the cytoplasmic tail of IL6ST. Phosphorylated IL6ST serves as a docking site for STAT1 and STAT3 that are in turn phosphorylated by the JAKs at Y701 and Y705, respectively.

Gene Ontology: paracrine signaling (GO:0038001); regulation of insulin secretion (GO:0050796); interleukin-6-mediated signaling pathway (GO:0070102); interleukin-6 receptor complex (GO:0005896); receptor signaling pathway via JAK-STAT (GO:0007259); negative regulation of fat cell proliferation (GO:0070345); inflammatory response (GO:0006954); protein tyrosine kinase activity (GO:0004713); transmembrane receptor protein tyrosine kinase activity (GO:0004714); interleukin-6 receptor activity (GO:0004915); autocrine signaling (GO:0035425)

Components:
IL6 (Interleukin-6, UniProt P05231), 2 copies
IL6R processed chain (Interleukin-6 receptor subunit alpha, UniProt P08887-PRO_0000450730), 2 copies
IL6ST (Interleukin-6 receptor subunit beta, UniProt P40189-1), 2 copies

Disease: Ovarian cancer [MONDO:0008170]: A primary or metastatic malignant neoplasm involving the ovary. IL6 plays an important role in ovarian follicle development but elevated levels of IL6 production in ovarian cancer cells enhances the pro-inflammatory microenvironment, and thereby tumourigenesis.; Breast cancer [MONDO:0007254]: A primary or metastatic malignant neoplasm involving the breast. Breast cancer cells hijack the IL6/JAK/STAT3 signalling to evade normal immune responses and promote tumour growth by activating surrounding microenvironmental cells. Therapeutics targeting IL6R, gp130, JAK1/2, and STAT3 have been of interest in investigating the metastasis of breast cancer.; Glioma [MONDO:0021042]: A benign or malignant brain and spinal cord tumour that arises from glial cells (astrocytes, oligodendrocytes, ependymal cells). Nuclear factor of activated T cell-1 NFAT1, differentially expressed in many cancers plays a crucial role in driving its malignant progression through the IL6-JAK-STAT3 signalling pathway in glioma patients.; Rheumatoid arthritis [EFO:0000685]: a chronic systemic, possibly autoimmune, disease that is characterized especially by pain, stiffness, inflammation, swelling, and sometimes destruction of joints. Mutations in IL6 are linked to a juvenile onset.; Hepatocellular adenoma [EFO:0000762]: A benign epithelial neoplasm arising from the hepatocytes. Grossly, it appears as a soft, round mass which often contains areas of hemorrhage and necrosis. Morphologically, the neoplastic cells resemble normal hepatocytes and form plates separated by sinusoids. Most patients have a history of contraceptive or anabolic steroids use.; Type 2 diabetes [MONDO:0005148]: A type of diabetes mellitus that is characterized by insulin resistance or desensitization and increased blood glucose levels. This is a chronic disease that can develop gradually over the life of a patient and can be linked to both environmental factors and heredity. Therapeutic strategies involving the selective blockade of trans-signalling are under consideration as the more effective and safer treatment option than global inhibition of IL6.
PDB structures: 1P9M, 8D82
EMDB maps: EMD-27244
Evidence: physical interaction evidence used in manual assertion (ECO:0000353); intact:EBI-52314964
References: PMID 31101051, PMID 35371975, PMID 37069261, PMID 33786327